Human granulocytic anaplasmosis
KEGG disease H01139
Category: Bacterial infectious disease

Human granulocytic anaplasmosis (HGA), previously known as human granulocytic ehrlichiosis (HGE), is a tick-borne infection caused by Anaplasma phagocytophilum. It results in symptoms ranging from mild febrile illness to severe disease characterized by an acute, influenza-like illness in older individuals and immunocompromised patients.

Pathogens
Anaplasma phagocytophilum

Classification
Genome-based classification of infectious diseases > Bacterial infections > Infections caused by alpha proteobacteria

Comment
Vector: Ixodes persulcatus

Cross-references
MeSH: D000712

References
Koebel C et al. Human granulocytic anaplasmosis in eastern France: clinical presentation and laboratory diagnosis. Diagn Microbiol Infect Dis 72:214-8 (2012) doi:10.1016/j.diagmicrobio.2011.12.005
Bakken JS and Dumler JS. Clinical diagnosis and treatment of human granulocytotropic anaplasmosis. Ann N Y Acad Sci 1078:236-47 (2006) doi:10.1196/annals.1374.042
